Reaction: 10-deoxymethymycin + H(+) + O2 + NADPH = neomethymycin + NADP(+) + H2O
Mass and charge balanced.
Compounds:
- 10-deoxymethymycin (MNXM1363803; chebi:63307), C25H44NO6, charge 1, SMILES CC[C@H]1OC(=O)[C@H](C)[C@@H](O[C@@H]2O[C@H](C)C[C@H]([NH+](C)C)[C@H]2O)[C@@H](C)C[C@@H](C)C(=O)/C=C/[C@H]1C
- H(+) (MNXM1; mnx:PROTON), H, charge 1, SMILES [H+]
- O2 (MNXM735438; chebi:15379), O2, charge 0, SMILES O=O
- NADPH (MNXM738702; chebi:57783), C21H26N7O17P3, charge -4, SMILES NC(=O)C1=CN([C@@H]2O[C@H](COP(=O)([O-])OP(=O)([O-])OC[C@H]3O[C@@H](N4C=NC5=C4N=CN=C5N)[C@H](OP(=O)([O-])[O-])[C@@H]3O)[C@@H](O)[C@H]2O)C=CC1
- neomethymycin (MNXM1364049; chebi:77353), C25H44NO7, charge 1, SMILES C[C@@H]1C[C@H]([NH+](C)C)[C@@H](O)[C@H](O[C@H]2[C@@H](C)C[C@@H](C)C(=O)/C=C/[C@@H](C)[C@@H]([C@@H](C)O)OC(=O)[C@@H]2C)O1
- NADP(+) (MNXM5; chebi:58349), C21H25N7O17P3, charge -3, SMILES NC(=O)C1=CC=C[N+]([C@@H]2O[C@H](COP(=O)([O-])OP(=O)([O-])OC[C@H]3O[C@@H](N4C=NC5=C4N=CN=C5N)[C@H](OP(=O)([O-])[O-])[C@@H]3O)[C@@H](O)[C@H]2O)=C1
- H2O (WATER; mnx:WATER), H2O, charge 0, SMILES [H]O[H]

The same reaction in each source database:
- ModelSEED: NADPH + O2 + H+ + YC-17 = H2O + NADP + Neomethymycin

Names: R06462; 10-deoxymethymycin,NADPH:oxygen oxidoreductase (pikromycin-forming)
EC numbers: 1.14.13.185 (Transferred entry: 1.14.15.33)
Source identifiers: ModelSEED rxn04323
MetaNetX MNXR149589
